Families of one transporter superfamily:

3.D.11 - The Periplasmic Nitrate Reductase Complex (NAP) Complex Family
5.B.3 - The Geobacter Nanowire Electron Transfer (G-NET) Family
5.B.5 - The Extracellular Metal Oxido-Reductase (EMOR) Family
5.B.8 - The Trans-Outer Membrane Electron Transfer Porin/Cytochrome Complex (ET-PCC) Family

Together, these records describe Transmembrane One Electron Transfer Cytochrome (TM-Cyt) Superfamily (Transporter Classification Database).